Ligand: Ser
Organism: Drosophila melanogaster
Protein name: Protein serrate

Receptors in cell-cell communication lists:
1. N (Neurogenic locus Notch protein): listed by FlyPhoneDB, FlyPhoneDB2; NOTCH signaling pathway; high rank; annotation